L-isoleucine biosynthesis in Prochlorococcus marinus (strain MIT 9215)

Class: Amino-acid biosynthesis

Sub-pathway: L-isoleucine from 2-oxobutanoate
Step 2 of 4: Ketol-acid reductoisomerase (NADP(+)), gene ilvC (P9215_15441), UniProt A8G6C6, EC 1.1.1.86
  (2R)-2,3-dihydroxy-3-methylbutanoate + NADP(+) = (2S)-2-acetolactate + NADPH + H(+) [RHEA:22068]
  (2R,3R)-2,3-dihydroxy-3-methylpentanoate + NADP(+) = (S)-2-ethyl-2-hydroxy-3-oxobutanoate + NADPH + H(+) [RHEA:13493]
  Cofactors: Mg(2+)
  Function: Involved in the biosynthesis of branched-chain amino acids (BCAA). Catalyzes an alkyl-migration followed by a ketol-acid reduction of (S)-2-acetolactate (S2AL) to yield (R)-2,3-dihydroxy-isovalerate. In the isomerase reaction, S2AL is rearranged via a Mg-dependent methyl migration to produce 3-hydroxy-3-methyl-2-ketobutyrate (HMKB). In the reductase reaction, this 2-ketoacid undergoes a metal-dependent reduction by NADPH to yield (R)-2,3-dihydroxy-isovalerate.
  Evidence for the pathway: by sequence model
Step 3 of 4: Dihydroxy-acid dehydratase, gene ilvD (P9215_08681), UniProt A8G4F2, EC 4.2.1.9
  (2R)-2,3-dihydroxy-3-methylbutanoate => 3-methyl-2-oxobutanoate + H2O [RHEA:24809]
  (2R,3R)-2,3-dihydroxy-3-methylpentanoate => (S)-3-methyl-2-oxopentanoate + H2O [RHEA:27694]
  Cofactors: [2Fe-2S] cluster, Mg(2+)
  Evidence for the pathway: by sequence model
